# holliday junction DNA helicase RuvB
KEGG ortholog K03551
Symbol: ruvB
EC: 5.6.2.4

[Pathways]
- Homologous recombination (map03440)

[Functional classification]
- KEGG Orthology (KO) > Brite Hierarchies > Protein families: genetic information processing > DNA repair and recombination proteins
- Enzymes > 5. Isomerases > 5.6  Isomerases altering macromolecular conformation > 5.6.2  Enzymes altering nucleic acid conformation > 5.6.2.4  DNA 3'-5' helicase
- DNA repair and recombination proteins > Prokaryotic type > DSBR (double strand breaks repair) > HR (homologous recombination) > RecBC pathway proteins
- DNA repair and recombination proteins > Prokaryotic type > DSBR (double strand breaks repair) > HR (homologous recombination) > RecFOR pathway proteins

[Genes in model organisms]
- Escherichia coli K-12 MG1655: ruvB
- Bacillus subtilis subsp. subtilis 168: ruvB
- Mycobacterium tuberculosis H37Rv: ruvB
- Pseudomonas aeruginosa PAO1: ruvB
- Synechocystis sp. PCC 6803: ruvB

[Cross-references]
- COG: COG2255
- GO: 0009378

[References]
- Privezentzev CV et al. The role of RuvA octamerization for RuvAB function in vitro and in vivo. J Biol Chem 280:3365-75 (2005) doi:10.1074/jbc.M409256200
- Tsaneva IR et al. RuvA and RuvB proteins of Escherichia coli exhibit DNA helicase activity in vitro. Proc Natl Acad Sci U S A 90:1315-9 (1993) PMID:8433990
- Shiba T et al. SOS-inducible DNA repair proteins, RuvA and RuvB, of Escherichia coli: functional interactions between RuvA and RuvB for ATP hydrolysis and renaturation of the  cruciform structure in supercoiled DNA. Proc Natl Acad Sci U S A 88:8445-9 (1991) PMID:1833759
